MNXR146040: ATP:1-phosphatidyl-1D-myo-inositol-3-phosphate 5-phosphotransferase

Reaction: H(+) (MNXM1) + ADP (MNXM40333) + 1-Phosphatidyl-1D-myo-inositol 3,5-bisphosphate (MNXM731564) = ATP (MNXM3) + 1-Phosphatidyl-1D-myo-inositol 3-phosphate (MNXM726045)
Mass and charge balanced.
Compounds:
- H(+) (MNXM1; mnx:PROTON), H, charge 1, SMILES [H+]
- ADP (MNXM40333; chebi:456216), C10H12N5O10P2, charge -3, SMILES NC1=NC=NC2=C1N=CN2[C@@H]1O[C@H](COP(=O)([O-])OP(=O)([O-])[O-])[C@@H](O)[C@H]1O
- 1-Phosphatidyl-1D-myo-inositol 3,5-bisphosphate (MNXM731564; seedM:cpd13384), C11H14O19P3*2, charge -5, SMILES [*]C(=O)OC[C@H](COP(=O)([O-])O[C@@H]1[C@H](O)[C@H](OP(=O)([O-])[O-])[C@@H](O)[C@H](OP(=O)([O-])[O-])[C@H]1O)OC([*])=O
- ATP (MNXM3; chebi:30616), C10H12N5O13P3, charge -4, SMILES NC1=NC=NC2=C1N=CN2[C@@H]1O[C@H](COP(=O)([O-])OP(=O)([O-])OP(=O)([O-])[O-])[C@@H](O)[C@H]1O
- 1-Phosphatidyl-1D-myo-inositol 3-phosphate (MNXM726045; seedM:cpd12572), C11H15O16P2*2, charge -3, SMILES [*]C(=O)OC[C@H](COP(=O)([O-])O[C@@H]1[C@H](O)[C@H](OP(=O)([O-])[O-])[C@@H](O)[C@H](O)[C@H]1O)OC([*])=O
EC numbers: 2.7.1.150 (1-phosphatidylinositol-3-phosphate 5-kinase)

The same reaction in each source database:
- ModelSEED rxn06976 (ATP:1-phosphatidyl-1D-myo-inositol-3-phosphate 5-phosphotransferase; 1-phosphatidylinositol-3-phosphate 5-kinase FAB1; R05802): ATP + 1-Phosphatidyl-1D-myo-inositol 3-phosphate = ADP + H+ + 1-Phosphatidyl-1D-myo-inositol 3,5-bisphosphate
